# Chondroitin sulfate sodium and sodium salicylate
KEGG drug D04011
Also called: Kashowadol (TN)

## Properties
Component: Chondroitin sulfate sodium, Sodium salicylate

## Efficacy
Analgesic, Anti-inflammatory

## Classification
Therapeutic category of drugs in Japan > 1  Agents affecting nervous system and sensory organs > 11  Agents affecting central nervous system > 114  Antipyretics and analgesics, anti-inflammatory agents > 1149  Others

## Comment
Therapeutic category: 1149
Product: D04011<JP>

## Cross-references
PubChem: 17398003
